nonylphenol
Sparus aurata, Comparative Toxicogenomics Database, MeSH C025256

Nonylphenol results in increased expression of mRNA:
- FASN, LPL, PCK2, PPARA, PPARB, PPARG (PMID 26382854)

Interactions in context:
- [nonylphenol co-treated with 4-tert-octylphenol] results in decreased expression of LIPE mRNA (PMID 28208108)
- [nonylphenol co-treated with bisphenol A] results in decreased expression of LIPE mRNA (PMID 28208108)
- [nonylphenol co-treated with 4-tert-octylphenol] results in increased expression of LPL mRNA (PMID 28208108)
- [nonylphenol co-treated with bisphenol A] results in increased expression of LPL mRNA (PMID 28208108)
- [bisphenol A co-treated with 4-tert-octylphenol co-treated with nonylphenol] results in decreased expression of PEPCK1 mRNA (PMID 28208108)
- [nonylphenol co-treated with 4-tert-octylphenol] results in decreased expression of PEPCK1 mRNA (PMID 28208108)
- [nonylphenol co-treated with 4-tert-octylphenol] results in increased expression of PPARG mRNA (PMID 28208108)
- [nonylphenol co-treated with bisphenol A] results in increased expression of PPARG mRNA (PMID 28208108)

Effects on cell and tissue processes:
- [bisphenol A co-treated with 4-tert-octylphenol co-treated with nonylphenol] results in increased lipid biosynthetic process, in Liver (PMID 28208108)
- [bisphenol A co-treated with nonylphenol] results in increased lipid biosynthetic process, in Liver (PMID 28208108)
- [nonylphenol co-treated with 4-tert-octylphenol] results in increased lipid biosynthetic process, in Liver (PMID 28208108)
